Organism: Bacillus subtilis 168
Source: CoryneRegNet 7

Targets (2):
Operon starting at BSU_36010
  - alsS (BSU_36010), alpha-acetolactate synthase: site AAAGAGTGTATAGTGAAACTTATCACAAGATATTTA, experimental (DBTBS), PMID 16428414
Operon starting at BSU_38760
  - cydA (BSU_38760), cytochrome bb' ubiquinol oxidase (subunit I): site TTTTGACACATTTGTGAAATATTGAGCAATATTTTTTTCGTC and TTTCGTCTATTTTGTGAATTACTGATCAAAGTCTCGGTTCTA and CTCGGTTCTATTTGTGAAGTAGTGAGCAAATTAACAGTTTTA, experimental (DBTBS), PMID 15231791, 16207915, 16428414

Regulon: rex regulon
Regulator gene: BSU_05970, transcription repressor of cydABCD and yjlC-ndh expression
